# AlsR regulon

Organism: Bacillus pumilus SAFR-032
Source: RegPrecise 3
Regulator type: Transcription factor
Regulation mode: repressor (activator)
Size: 3 genes in 2 operons
Method: comparative genomics reconstruction; positions are relative to the first gene's start codon

Regulated operons:
- alsS-alsD. Site: TTATTCGTGAAACATATTA at -131 (score 5.8). Genes: alsS (BPUM_3271): Acetolactate synthase, catabolic (EC 2.2.1.6); alsD (BPUM_3272): Alpha-acetolactate decarboxylase (EC 4.1.1.5).
- alsR. Site: TAATATGTTTCACGAATAA at -38 (score 5.8). Genes: alsR (BPUM_3270): Transcriptional regulator of alpha-acetolactate operon alsR.

Biological process: Acetoin production
Effector: Acetate
Regulator family: LysR
Regulator locus tag: BPUM_3270
Regulog: AlsR - Bacillales
